Possible Homo sapiens genes, matched automatically to the figure's text: PLAC8, POLR3G, SUPT20H, CD82, CKLF, POLR3F

Caption: Proposed metabolic pathway of BZO-HEXOXIZID.
Paper: Study of the Metabolic Profiles of “Indazole-3-Carboxamide” and “Isatin Acyl Hydrazone” (OXIZID) Synthetic Cannabinoids in a Human Liver Microsome Model Using UHPLC-QE Orbitrap MS. Jiahong Xiang, et al. Metabolites. 2023 Apr;13(4). PMC10141538, F5
Pathway figure: Proposed metabolic pathway of BZO-HEXOXIZID
